# BirA regulon

Organism: Streptococcus sanguinis SK36
Source: RegPrecise 3
Regulator type: Transcription factor
Regulation mode: repressor
Size: 1 genes in 1 operons
Method: comparative genomics reconstruction; positions are relative to the first gene's start codon

Regulated operons:
Operon bioY
  Site: ATAGTTACC-(16)-GTTTACTAT at -36 (score 8.6)
  bioY (SSA_1536): Substrate-specific component BioY of biotin ECF transporter

Biological process: Biotin biosynthesis
Effector: Biotin
Regulator family: BirA
Regulator locus tag: SSA_0999
Regulog: BirA - Streptococcaceae
